Swainston2016 - Reconstruction of human metabolic network (Recon 2.2) (BioModels MODEL1603150001): Pyrimidine synthesis
Organism: Homo sapiens
19 reactions and 15 genes.

1. carbamoyl-phosphate synthase (glutamine-hydrolysing), EC 6.3.5.5
   H2O + 2 ATP(4-) + hydrogencarbonate + L-glutamine → 2 ADP(3-) + 2 H+ + phosphate + L-glutamate(1-) + carbamoyl phosphate(2-)  (cytoplasm)
   Genes: CAD

2. aspartate carbamoyltransferase (reversible), EC 2.1.3.2
   L-aspartate(1-) + carbamoyl phosphate(2-) ⇌ H+ + phosphate + N-carbamoyl-L-aspartate(2-)  (cytoplasm)
   Genes: CAD
   Evidence: PMID 2565865, 8619816

3. dihydroorotase, EC 3.5.2.3
   H2O + (S)-dihydroorotate ⇌ H+ + N-carbamoyl-L-aspartate(2-)  (cytoplasm)
   Genes: CAD
   Evidence: PMID 2565865, 8619816

4. CTP synthase (glutamine), EC 6.3.4.2
   H2O + ATP(4-) + L-glutamine + UTP(4-) → ADP(3-) + 2 H+ + phosphate + L-glutamate(1-) + CTP(4-)  (cytoplasm)
   Genes: CTPS1 or CTPS2

5. orotidine-5-phosphate decarboxylase, EC 4.1.1.23
   H+ + orotidine 5'-phosphate(3-) → CO2 + UMP(2-)  (cytoplasm)
   Genes: UMPS
   Evidence: PMID 3279416, 6574608, 6893554, 9042911

6. orotate phosphoribosyltransferase, EC 2.4.2.10
   diphosphate(3-) + orotidine 5'-phosphate(3-) ⇌ 5-O-phosphonato-alpha-D-ribofuranosyl diphosphate(5-) + orotate  (cytoplasm)
   Genes: UMPS
   Evidence: PMID 3279416, 6574608, 6893554, 9042911

7. uridine kinase (ATP:Uridine), EC 2.7.1.48
   ATP(4-) + uridine → ADP(3-) + H+ + UMP(2-)  (cytoplasm)
   Genes: UCK2 or UCK1 or UCKL1
   Evidence: PMID 11306702, 12199906, 8812458

8. RE0452, EC 2.7.4.9
   dATP(4-) + dTMP(2-) ⇌ dADP(3-) + dTDP(3-)  (mitochondrion)
   Evidence: PMID 8024690

9. RE0453, EC 2.7.4.6
   dATP(4-) + dTDP(3-) ⇌ dADP(3-) + dTTP(4-)  (mitochondrion)
   Genes: NME4
   Evidence: PMID 3026468

10. RE0452, EC 2.7.4.9
   dATP(4-) + dTMP(2-) ⇌ dADP(3-) + dTDP(3-)  (nucleus)
   Evidence: PMID 8024690
   Note: IT - fixed proton

11. RE0453, EC 2.7.4.6
   dATP(4-) + dTDP(3-) ⇌ dADP(3-) + dTTP(4-)  (nucleus)
   Genes: NME1 or NME2
   Evidence: PMID 3026468

12. RE0453, EC 2.7.4.6
   dATP(4-) + dTDP(3-) ⇌ dADP(3-) + dTTP(4-)  (cytoplasm)
   Evidence: PMID 3026468

13. RE2954, EC 2.7.1.40
   H+ + phosphoenolpyruvate + dTDP(3-) ⇌ pyruvate + dTTP(4-)  (cytoplasm)
   Genes: PKM
   Evidence: PMID 10585400, 8967971

14. RE0456, EC 1.17.4.1
   UTP(4-) + thioredoxin ⇌ H2O + dUTP + thioredoxin disulfide  (mitochondrion)
   Evidence: PMID 6997299, 8483833

15. RE0456, EC 1.17.4.1
   UTP(4-) + thioredoxin ⇌ H2O + dUTP + thioredoxin disulfide  (nucleus)
   Genes: RRM2B
   Evidence: PMID 6997299, 8483833

16. RE1530, EC 2.7.1.21
   dGTP + 2'-deoxyuridine ⇌ H+ + dGDP(2-) + dUMP(2-)  (cytoplasm)
   Evidence: PMID 11812127

17. RE1530, EC 2.7.1.21
   dGTP + 2'-deoxyuridine ⇌ H+ + dGDP(2-) + dUMP(2-)  (mitochondrion)
   Genes: TK2
   Evidence: PMID 11812127

18. dTMP kinase in mitochondria, EC 2.7.4.12, 2.7.4.13, 2.7.4.9
   ATP(4-) + dTMP(2-) → ADP(3-) + dTDP(3-)  (mitochondrion)
   Genes: DTYMK
   Evidence: PMID 17403938

19. dihydoorotic acid dehydrogenase (quinone10), EC 1.3.3.1
   coenzyme Q10 [mitochondrion] + (S)-dihydroorotate [cytoplasm] → ubiquinol-10 [mitochondrion] + orotate [cytoplasm]
   Genes: DHODH
   Evidence: PMID 10727948, 9693067
   Note: _06-15-05 - EC 1.3.3.1 IT based on Bader et al, 1998, Prot. Expr. Purif,., 13,414-422 (I guess it is ubiquinone but i am not sure ) (needs FMN as cofactor) v(enzyme is located in inner-membrane of mitochondria, reaction take place in cytosol (Fig. 8 Rawls et al PMID: 10727948 )

Genes: CAD, CTPS1, CTPS2, UMPS, UCK2, UCK1, UCKL1, NME4, NME1, NME2, RRM2B, TK2, PKM, DTYMK, DHODH